PAK4 (p21 (RAC1) activated kinase 4)
Homo sapiens, iPTMnet

Substrates (phosphorylation sites) (10):
- ARHGEF2 (Rho/Rac guanine nucleotide exchange factor 2): S886 (neXtProt); S143 (UniProt); S896 (UniProt); PMID 15827085, 20406887
- BAD (BCL2 associated agonist of cell death): S75 (neXtProt); PMID 11278822
- CTNNB1 (catenin beta 1): S675 (SIGNOR); PMID 22173096
- FH (fumarate hydratase): S46 (SIGNOR); PMID 30683654
- ITGB5 (integrin subunit beta 5): S759 (neXtProt); S762 (neXtProt); S759 (SIGNOR); S762 (SIGNOR); PMID 20507994
- PAK4 (p21 (RAC1) activated kinase 4): S104 (HPRD); S148 (HPRD); S167 (HPRD); S181 (HPRD); S258 (HPRD); S291 (HPRD); S99 (HPRD); T207 (HPRD); T478 (HPRD); S105 (HPRD); S138 (HPRD); T325 (HPRD); S474 (SIGNOR); S474 (UniProt); PMID 17192257, 18691976, 19651622, 20068231, 17322306, 18452278, 18669648, 18707149, 18212344, 20926745, 17081983
- PXN (paxillin): S272 (neXtProt); S272 (SIGNOR); PMID 20406887
- RAN (RAN, member RAS oncogene family): S135 (neXtProt); S135 (SIGNOR); PMID 20805321
- SMAD2 (SMAD family member 2): S465 (RLIMS-P); PMID 23934187
- TP53 (tumor protein p53): S215 (RLIMS-P); PMID 27496712
